Participants:
- 1-(9Z-octadecenoyl)-sn-glycero-3-phosphate [1-oleoyl-sn-glycero-3-phosphate(2−)]: CHEBI:74544; formula C21H39O7P, charge -2; SMILES CCCCCCCC/C=C\CCCCCCCC(=O)OC[C@@H](O)COP(=O)([O-])[O-]
- (9Z)-octadecenoyl-CoA [oleoyl-CoA(4−)]: CHEBI:57387; formula C39H64N7O17P3S, charge -4; SMILES CCCCCCCC/C=C\CCCCCCCC(=O)SCCNC(=O)CCNC(=O)[C@H](O)C(C)(C)COP(=O)([O-])OP(=O)([O-])OC[C@H]1O[C@@H](n2cnc3c(N)ncnc32)[C@H](O)[C@@H]1OP(=O)([O-])[O-]
- 1,2-di-(9Z-octadecenoyl)-sn-glycero-3-phosphate [1,2-dioleoyl-sn-glycero-3-phosphate(2−)]: CHEBI:74546; formula C39H71O8P, charge -2; SMILES CCCCCCCC/C=C\CCCCCCCC(=O)OC[C@H](COP(=O)([O-])[O-])OC(=O)CCCCCCC/C=C\CCCCCCCC
- CoA [coenzyme A(4−)]: CHEBI:57287; formula C21H32N7O16P3S, charge -4; SMILES CC(C)(COP(=O)([O-])OP(=O)([O-])OC[C@H]1O[C@@H](n2cnc3c(N)ncnc32)[C@H](O)[C@@H]1OP(=O)([O-])[O-])[C@@H](O)C(=O)NCCC(=O)NCCS
Reaction SMILES (left to right): CCCCCCCC/C=C\CCCCCCCC(=O)OC[C@@H](O)COP(=O)([O-])[O-].CCCCCCCC/C=C\CCCCCCCC(=O)SCCNC(=O)CCNC(=O)[C@H](O)C(C)(C)COP(=O)([O-])OP(=O)([O-])OC[C@H]1O[C@@H](N2C=NC3=C2N=CN=C3N)[C@H](O)[C@@H]1OP(=O)([O-])[O-]>>CCCCCCCC/C=C\CCCCCCCC(=O)OC[C@H](COP(=O)([O-])[O-])OC(=O)CCCCCCC/C=C\CCCCCCCC.CC(C)(COP(=O)([O-])OP(=O)([O-])OC[C@H]1O[C@@H](N2C=NC3=C2N=CN=C3N)[C@H](O)[C@@H]1OP(=O)([O-])[O-])[C@@H](O)C(=O)NCCC(=O)NCCS
Status: approved, chemically balanced.

Enzymes curated in Swiss-Prot (38 proteins, 11 organisms):
- Homo sapiens (Human): AGPAT2, 1-acyl-sn-glycerol-3-phosphate acyltransferase beta (O15120; physiological direction left-to-right; experimental; PMID:15629135, PMID:21873652); GPAT3, Glycerol-3-phosphate acyltransferase 3 (Q53EU6; physiological direction left-to-right; experimental; PMID:19318427); GPAT2, Glycerol-3-phosphate acyltransferase 2, mitochondrial (Q6NUI2; physiological direction left-to-right; by similarity); LCLAT1, Lysocardiolipin acyltransferase 1 (Q6UWP7; physiological direction left-to-right; experimental; PMID:16620771); LPCAT2, Lysophosphatidylcholine acyltransferase 2 (Q7L5N7; physiological direction left-to-right; experimental; PMID:20363836); ABHD5, 1-acylglycerol-3-phosphate O-acyltransferase ABHD5 (Q8WTS1; physiological direction left-to-right; experimental; PMID:18606822); AGPAT1, 1-acyl-sn-glycerol-3-phosphate acyltransferase alpha (Q99943; physiological direction left-to-right; experimental; PMID:21873652, PMID:9461603); AGPAT3, 1-acyl-sn-glycerol-3-phosphate acyltransferase gamma (Q9NRZ7; physiological direction left-to-right; experimental; PMID:21173190); PNPLA3, 1-acylglycerol-3-phosphate O-acyltransferase PNPLA3 (Q9NST1; physiological direction left-to-right; experimental; PMID:22560221); AGPAT5, 1-acyl-sn-glycerol-3-phosphate acyltransferase epsilon (Q9NUQ2; physiological direction left-to-right; experimental; PMID:21173190)
- Mus musculus (Mouse): Agpat1, 1-acyl-sn-glycerol-3-phosphate acyltransferase alpha (O35083; physiological direction left-to-right; by similarity); Gpat2, Glycerol-3-phosphate acyltransferase 2, mitochondrial (Q14DK4; physiological direction left-to-right; experimental; PMID:22905194); Lclat1, Lysocardiolipin acyltransferase 1 (Q3UN02; physiological direction left-to-right; by similarity); Lpcat2, Lysophosphatidylcholine acyltransferase 2 (Q8BYI6; physiological direction left-to-right; by similarity); Gpat3, Glycerol-3-phosphate acyltransferase 3 (Q8C0N2; physiological direction left-to-right; by similarity); Agpat2, 1-acyl-sn-glycerol-3-phosphate acyltransferase beta (Q8K3K7; physiological direction left-to-right; by similarity); Pnpla3, 1-acylglycerol-3-phosphate O-acyltransferase Pnpla3 (Q91WW7; physiological direction left-to-right; experimental; PMID:22560221); Agpat5, 1-acyl-sn-glycerol-3-phosphate acyltransferase epsilon (Q9D1E8; physiological direction left-to-right; by similarity); Agpat3, 1-acyl-sn-glycerol-3-phosphate acyltransferase gamma (Q9D517; physiological direction left-to-right; by similarity); Abhd5, 1-acylglycerol-3-phosphate O-acyltransferase ABHD5 (Q9DBL9; physiological direction left-to-right; experimental; PMID:19801371)
- Saccharomyces cerevisiae (strain ATCC 204508 / S288c) (Baker's yeast): TGL4, Triacylglycerol lipase 4 (P36165; physiological direction left-to-right; experimental; PMID:20332534); ALE1, Lysophospholipid acyltransferase (Q08548; physiological direction left-to-right; experimental; PMID:17652094); TGL5, Triacylglycerol lipase 5 (Q12043; physiological direction left-to-right; experimental; PMID:20016004)
- Bos taurus (Bovine): AGPAT1, 1-acyl-sn-glycerol-3-phosphate acyltransferase alpha (Q95JH2; physiological direction left-to-right; by similarity)
- Danio rerio (Zebrafish) (Brachydanio rerio): lpcat2, Lysophosphatidylcholine acyltransferase 2 (Q502J0; physiological direction left-to-right; by similarity); gpat3, Glycerol-3-phosphate acyltransferase 3 (Q6DG38; physiological direction left-to-right; by similarity); lclat1, Lysocardiolipin acyltransferase 1 (Q6NYV8; physiological direction left-to-right; by similarity)
- Gallus gallus (Chicken): LCLAT1, Lysocardiolipin acyltransferase 1 (Q5F3X0; physiological direction left-to-right; by similarity); GPAT3, Glycerol-3-phosphate acyltransferase 3 (Q5ZLL8; physiological direction left-to-right; by similarity)
- Ovis aries (Sheep): AGPAT1, 1-acyl-sn-glycerol-3-phosphate acyltransferase alpha (Q95JH0; physiological direction left-to-right; by similarity)
- Pongo abelii (Sumatran orangutan) (Pongo pygmaeus abelii): AGPAT3, 1-acyl-sn-glycerol-3-phosphate acyltransferase gamma (Q5RA57; physiological direction left-to-right; by similarity); ABHD5, 1-acylglycerol-3-phosphate O-acyltransferase ABHD5 (Q5RBI4; physiological direction left-to-right; by similarity)
- Rattus norvegicus (Rat): Gpat2, Glycerol-3-phosphate acyltransferase 2, mitochondrial (D3ZI76; physiological direction left-to-right; by similarity); Lpcat2, Lysophosphatidylcholine acyltransferase 2 (P0C1Q3; physiological direction left-to-right; by similarity); Gpat3, Glycerol-3-phosphate acyltransferase 3 (Q4V8J4; physiological direction left-to-right; by similarity); Abhd5, 1-acylglycerol-3-phosphate O-acyltransferase ABHD5 (Q6QA69; physiological direction left-to-right; by similarity)
- Sus scrofa (Pig): ABHD5, 1-acylglycerol-3-phosphate O-acyltransferase ABHD5 (Q5EE05; physiological direction left-to-right; by similarity)
- Xenopus laevis (African clawed frog): gpat3, Glycerol-3-phosphate acyltransferase 3 (Q68F37; physiological direction left-to-right; by similarity)

Literature: PMID:16620771, PMID:17652094, PMID:20016004, PMID:9461603, PMID:22560221, PMID:20332534, PMID:21173190, PMID:26417903, PMID:19318427, PMID:20363836, PMID:19801371, PMID:22905194, PMID:15629135

These participants make up RHEA:37131: 1-(9Z-octadecenoyl)-sn-glycero-3-phosphate + (9Z)-octadecenoyl-CoA = 1,2-di-(9Z-octadecenoyl)-sn-glycero-3-phosphate + CoA
Gene Ontology function: GO:0003841 1-acylglycerol-3-phosphate O-acyltransferase activity
Specific form of: a 1-acyl-sn-glycero-3-phosphate + (9Z)-octadecenoyl-CoA = a 1-acyl-2-(9Z-octadecenoyl)-sn-glycero-3-phosphate + CoA (RHEA:37427)
